Curated chemical-gene interactions, Comparative Toxicogenomics Database
Organism: organism not stated

The compound binds to protein:
- PTGS2 (PMID 25154594)

Compound: govaniadine (MeSH C000597094)
